Kinetic measurements of one enzymatic reaction
Homo sapiens: cystathionine beta-synthase (EC 4.2.1.22).
  - forward direction; recombinant; pH 8.6, 37 °C; concentration(L-Homocysteine) 0.015 M, concentration(L-Serine) 0.03 M, Vmax 8.194e-05 ± 6.389e-06 mol s^-1 g^-1, concentration(S-Adenosyl-L-methionine) 0.00038 M, Km(L-Homocysteine) 0.005 ± 0.0009 M, Km(L-Serine) 0.002 ± 0.0003 M, kcat 21 ± 2 s^-1
Homo sapiens: cystathionine beta-synthase (EC 4.2.1.22), CBS (P35520). Source: Visualization of PLP-bound intermediates in hemeless variants of human cystathionine beta-synthase: evidence that lysine 119 is a general base (PMID 15196993).
  - forward direction
Homo sapiens: cystathionine beta-synthase (EC 4.2.1.22), CBS (P35520). Source: Evidence for heme-mediated redox regulation of human cystathionine beta-synthase activity (PMID 9737978).
  - forward direction; recombinant; pH 8.6, 37 °C; Km(L-Homocysteine) 0.0048 ± 0.0005 M, concentration(L-Serine) 0.03 M, kcat 11 ± 1 s^-1, Km(L-Serine) 0.002 ± 0.0003 M, Vmax 4.417e-05 ± 1.944e-06 mol s^-1 g^-1, concentration(L-Homocysteine) 0.015 M
Rattus norvegicus: cystathionine beta-synthase (EC 4.2.1.22).
  - forward direction; 37 °C; Km(L-Homocysteine) 0.025 M, concentration(Cystathionine) 0.1 M, concentration(L-Homocysteine) 0 to 0.04 M
  - forward direction; 37 °C; concentration(Cystathionine) 0.1 M, concentration(L-Homocysteine) 0 to 0.04 M, Km(L-Homocysteine) 0.0008 M
Saccharomyces cerevisiae: cystathionine beta-synthase (EC 4.2.1.22).
  - forward direction; pH 8, 14 °C; concentration(L-Serine) 0 to 0.02 M, Kd(L-Serine) 0.0015 ± 0.0003 M, kcat 1.7 s^-1, concentration(unknown compound) 1.8e-05 M
  - forward direction; pH 8.6, 37 °C; Km(L-Homocysteine) 0.0012 ± 0.0002 M, Vmax 0.0002633 ± 2.5e-06 mol s^-1 g^-1, Km(L-Serine) 0.0049 ± 0.0022 M, kcat 14.7 ± 0.1 s^-1
  - forward direction; pH 8.6, 37 °C; kcat 16.8 ± 0.6 s^-1, Km(L-Homocysteine) 0.0023 ± 0.0011 M, Vmax 0.0003 ± 1.111e-05 mol s^-1 g^-1, Km(L-Serine) 0.0035 ± 0.0006 M
Saccharomyces cerevisiae: cystathionine beta-synthase (EC 4.2.1.22), CYS4 (P32582). Source: Stopped-flow kinetic analysis of the reaction catalyzed by the full-length yeast cystathionine beta-synthase (PMID 11948191).
  - forward direction
  values for wildtype, pH 8.6, 37.0 °C: Km(L-Homocysteine) 0.0012 M, Km(L-Serine) 0.0049 M, Km(L-Serine) 0.0035 M, Km(L-Homocysteine) 0.0023 M, kcat(L-Homocysteine) 14.7 s^-1, kcat(L-Serine) 14.7 s^-1, kcat(L-Serine) 16.8 s^-1, kcat(L-Homocysteine) 16.8 s^-1
Trypanosoma cruzi: cystathionine beta-synthase (EC 4.2.1.22), CBS6 (Q9BKB2), CBS5 (Q9BH24). Source: Characterization of transsulfuration and cysteine biosynthetic pathways in the protozoan hemoflagellate, Trypanosoma cruzi. Isolation and molecular characterization of cystathionine beta-synthase and serine acetyltransferase from Trypanosoma (PMID 11106665).
  - forward direction; tissue epimastigote; recombinant; Km(L-Homocysteine) 0.0009 ± 0.0003 M, Km(L-Serine) 0.001 ± 0.0002 M, specific enz. activity 0.0001252 ± 2.017e-05 katal g^-1

Reaction: L-Serine + L-Homocysteine <-> H2O + Cystathionine (SABIO-RK)